Regulon: GabR2 regulon
Species: Variovorax paradoxus S110
Database: RegPrecise 3
Biological process: Gamma-aminobutyrate utilization
Effector: Gamma-aminobutyric acid
Regulator family: GntR/MocR
Regulator locus tag: Vapar_4694
Regulog: GabR2 - Comamonadaceae
Regulator type: Transcription factor
Size: 6 genes in 1 operons
Method: comparative genomics reconstruction; positions are relative to the first gene's start codon

Regulated operons:
- gabT-gbtA-gbtD-gbtB-gbtC-speB. Site: GTATGTACAGGA-(6)-ACCAGTACAGTC-(17)-CGGTGTACATGG at -120 (score 14.8). Genes: gabT (Vapar_4695): Gamma-aminobutyrate:alpha-ketoglutarate aminotransferase (EC 2.6.1.19); gbtA (Vapar_4696): Predicted gamma-aminobutyrate ABC transporter, ATP-binding component; gbtD (Vapar_4697): Predicted gamma-aminobutyrate ABC transporter, periplasmic binding protein; gbtB (Vapar_4698): Predicted gamma-aminobutyrate ABC transporter, permease component; gbtC (Vapar_4699): Predicted gamma-aminobutyrate ABC transporter, permease component; speB (Vapar_4700): Agmatinase (EC 3.5.3.11).
